S-adenosylmethioninamine biosynthesis in Thermodesulfovibrio yellowstonii (strain ATCC 51303 / DSM 11347 / YP87)

Class: Amine and polyamine biosynthesis

Sub-pathway: S-adenosylmethioninamine from S-adenosyl-L-methionine
Step 1 of 1: S-adenosylmethionine decarboxylase proenzyme, gene speH (THEYE_A0245), UniProt B5YI28, EC 4.1.1.50
  S-adenosyl-L-methionine + H(+) = S-adenosyl 3-(methylsulfanyl)propylamine + CO2 [RHEA:15981]
  Cofactors: pyruvate
  Evidence for the pathway: by sequence model
